References for The Nanostructured Graphene Oxide Membrane (GOM) Family (TC 1.D.277)

Du, L., X. Hu, D. Lu, and Z. Liu. (2021). Ionic Transport Triggered by Asymmetric Illumination on 2D Nano-Membrane. Molecules 26:.